Curated chemical-gene interactions, Comparative Toxicogenomics Database (part 5 of 6)
Organism: Rattus norvegicus

- [the compound co-treated with [Testosterone co-treated with Estradiol]] results in decreased expression of POU2AF3 mRNA (PMID 32741896)
- [the compound co-treated with [Testosterone co-treated with Estradiol]] results in increased expression of POU2F2 mRNA (PMID 32741896)
- [the compound co-treated with [Testosterone co-treated with Estradiol]] results in increased expression of PPM1N mRNA (PMID 32741896)
- [the compound co-treated with [Testosterone co-treated with Estradiol]] results in increased expression of PPP1R16B mRNA (PMID 32741896)
- [the compound co-treated with [Testosterone co-treated with Estradiol]] results in increased expression of PRAM1 mRNA (PMID 32741896)
- [the compound co-treated with [Testosterone co-treated with Estradiol]] results in increased expression of PRC1 mRNA (PMID 32741896)
- [the compound co-treated with [Testosterone co-treated with Estradiol]] results in increased expression of PRDM10 mRNA (PMID 32741896)
- [the compound co-treated with [Testosterone co-treated with Estradiol]] results in increased expression of PRF1 mRNA (PMID 32741896)
- [the compound co-treated with [Testosterone co-treated with Estradiol]] results in increased expression of PRG2 mRNA (PMID 32741896)
- Atrazine inhibits the reaction [the compound results in increased secretion of PRL protein] (PMID 10696778)
- the compound results in increased expression of and results in increased secretion of PRL protein (PMID 27830003)
- Mifepristone promotes the reaction [the compound results in increased secretion of PRL protein] (PMID 2159045)
- [the compound co-treated with [Testosterone co-treated with Estradiol]] results in decreased expression of PRMT8 mRNA (PMID 32741896)
- [the compound co-treated with [Testosterone co-treated with Estradiol]] results in increased expression of PRR16 mRNA (PMID 32741896)
- [the compound co-treated with [Testosterone co-treated with Estradiol]] results in increased expression of PRR7 mRNA (PMID 32741896)
- [the compound co-treated with [Testosterone co-treated with Estradiol]] results in increased expression of PRSS12 mRNA (PMID 32741896)
- [the compound co-treated with [Testosterone co-treated with Estradiol]] results in increased expression of PSAPL1 mRNA (PMID 32741896)
- [the compound co-treated with [Testosterone co-treated with Estradiol]] results in decreased expression of PSAT1 mRNA (PMID 32741896)
- [the compound co-treated with [Testosterone co-treated with Estradiol]] results in increased expression of PSMB8 mRNA (PMID 32741896)
- [the compound co-treated with [Testosterone co-treated with Estradiol]] results in increased expression of PSTPIP1 mRNA (PMID 32741896)
- [the compound co-treated with [Testosterone co-treated with Estradiol]] results in increased expression of PTAFR mRNA (PMID 32741896)
- [the compound co-treated with [Testosterone co-treated with Estradiol]] results in increased expression of PTGDR mRNA (PMID 32741896)
- [the compound co-treated with [Testosterone co-treated with Estradiol]] results in increased expression of PTGER2 mRNA (PMID 32741896)
- [the compound co-treated with [Testosterone co-treated with Estradiol]] results in increased expression of PTGS2 mRNA (PMID 32741896)
- [the compound co-treated with [Testosterone co-treated with Estradiol]] results in decreased expression of PTPN13 mRNA (PMID 32741896)
- [the compound co-treated with [Testosterone co-treated with Estradiol]] results in increased expression of PTPN22 mRNA (PMID 32741896)
- [the compound co-treated with [Testosterone co-treated with Estradiol]] results in increased expression of PTPRC mRNA (PMID 32741896)
- [the compound co-treated with [Testosterone co-treated with Estradiol]] results in increased expression of PTPRE mRNA (PMID 32741896)
- [the compound co-treated with [Testosterone co-treated with Estradiol]] results in increased expression of PTPRO mRNA (PMID 32741896)
- [the compound co-treated with [Testosterone co-treated with Estradiol]] results in increased expression of PTTG1 mRNA (PMID 32741896)
- [the compound co-treated with [Testosterone co-treated with Estradiol]] results in increased expression of PVRIG mRNA (PMID 32741896)
- [the compound co-treated with [Testosterone co-treated with Estradiol]] results in increased expression of PXDN mRNA (PMID 32741896)
- [the compound co-treated with [Testosterone co-treated with Estradiol]] results in decreased expression of PYM1 mRNA (PMID 32741896)
- [the compound co-treated with [Testosterone co-treated with Estradiol]] results in increased expression of QPRT mRNA (PMID 32741896)
- [the compound co-treated with [Testosterone co-treated with Estradiol]] results in increased expression of RAB32 mRNA (PMID 32741896)
- [the compound co-treated with [Testosterone co-treated with Estradiol]] results in increased expression of RAB37 mRNA (PMID 32741896)
- [the compound co-treated with [Testosterone co-treated with Estradiol]] results in increased expression of RAB42 mRNA (PMID 32741896)
- [the compound co-treated with [Testosterone co-treated with Estradiol]] results in increased expression of RAC2 mRNA (PMID 32741896)
- [the compound co-treated with [Testosterone co-treated with Estradiol]] results in decreased expression of RAD54B mRNA (PMID 32741896)
- [the compound co-treated with [Testosterone co-treated with Estradiol]] results in increased expression of RAMP3 mRNA (PMID 32741896)
- [the compound co-treated with [Testosterone co-treated with Estradiol]] results in increased expression of RARRES1 mRNA (PMID 32741896)
- [the compound co-treated with [Testosterone co-treated with Estradiol]] results in increased expression of RASA3 mRNA (PMID 32741896)
- [the compound co-treated with [Testosterone co-treated with Estradiol]] results in increased expression of RASA4 mRNA (PMID 32741896)
- [the compound co-treated with [Testosterone co-treated with Estradiol]] results in increased expression of RASD1 mRNA (PMID 32741896)
- [the compound co-treated with [Testosterone co-treated with Estradiol]] results in increased expression of RASGRP4 mRNA (PMID 32741896)
- [the compound co-treated with [Testosterone co-treated with Estradiol]] results in increased expression of RATNP-3B mRNA (PMID 32741896)
- [the compound co-treated with [Testosterone co-treated with Estradiol]] results in increased expression of REG3G mRNA (PMID 32741896)
- [the compound co-treated with [Testosterone co-treated with Estradiol]] results in increased expression of RELT mRNA (PMID 32741896)
- [the compound co-treated with [Testosterone co-treated with Estradiol]] results in increased expression of RETNLG mRNA (PMID 32741896)
- [the compound co-treated with [Testosterone co-treated with Estradiol]] results in increased expression of RFLNA mRNA (PMID 32741896)
- [the compound co-treated with [Testosterone co-treated with Estradiol]] results in increased expression of RFTN1 mRNA (PMID 32741896)
- [the compound co-treated with [Testosterone co-treated with Estradiol]] results in increased expression of RGD1559575 mRNA (PMID 32741896)
- [the compound co-treated with [Testosterone co-treated with Estradiol]] results in increased expression of RGD2301395 mRNA (PMID 32741896)
- [the compound co-treated with [Testosterone co-treated with Estradiol]] results in increased expression of RGS10 mRNA (PMID 32741896)
- [the compound co-treated with [Testosterone co-treated with Estradiol]] results in increased expression of RGS13 mRNA (PMID 32741896)
- [the compound co-treated with [Testosterone co-treated with Estradiol]] results in increased expression of RGS14 mRNA (PMID 32741896)
- [the compound co-treated with [Testosterone co-treated with Estradiol]] results in increased expression of RGS18 mRNA (PMID 32741896)
- [the compound co-treated with [Testosterone co-treated with Estradiol]] results in increased expression of RHOX5 mRNA (PMID 32741896)
- [the compound co-treated with [Testosterone co-treated with Estradiol]] results in increased expression of RIGI mRNA (PMID 32741896)
- [the compound co-treated with [Testosterone co-treated with Estradiol]] results in increased expression of RIPK3 mRNA (PMID 32741896)
- [the compound co-treated with [Testosterone co-treated with Estradiol]] results in increased expression of RIPOR2 mRNA (PMID 32741896)
- [the compound co-treated with [Testosterone co-treated with Estradiol]] results in increased expression of RNASE1 mRNA (PMID 32741896)
- [the compound co-treated with [Testosterone co-treated with Estradiol]] results in increased expression of RNASE1L1 mRNA (PMID 32741896)
- [the compound co-treated with [Testosterone co-treated with Estradiol]] results in decreased expression of RNF180 mRNA (PMID 32741896)
- [the compound co-treated with [Testosterone co-treated with Estradiol]] results in increased expression of RRM2 mRNA (PMID 32741896)
- [the compound co-treated with [Testosterone co-treated with Estradiol]] results in increased expression of RT1-BB mRNA (PMID 32741896)
- [the compound co-treated with [Testosterone co-treated with Estradiol]] results in increased expression of RT1-CE10 mRNA (PMID 32741896)
- [the compound co-treated with [Testosterone co-treated with Estradiol]] results in decreased expression of RT1-CE11 mRNA (PMID 32741896)
- [the compound co-treated with [Testosterone co-treated with Estradiol]] results in increased expression of RT1-CE6 mRNA (PMID 32741896)
- [the compound co-treated with [Testosterone co-treated with Estradiol]] results in increased expression of RT1-DA mRNA (PMID 32741896)
- [the compound co-treated with [Testosterone co-treated with Estradiol]] results in increased expression of RT1-DB1 mRNA (PMID 32741896)
- [the compound co-treated with [Testosterone co-treated with Estradiol]] results in increased expression of RT1-DB2 mRNA (PMID 32741896)
- [the compound co-treated with [Testosterone co-treated with Estradiol]] results in increased expression of RT1-DOB mRNA (PMID 32741896)
- [the compound co-treated with [Testosterone co-treated with Estradiol]] results in increased expression of RT1-M2 mRNA (PMID 32741896)
- [the compound co-treated with [Testosterone co-treated with Estradiol]] results in increased expression of RT1-N3 mRNA (PMID 32741896)
- [the compound co-treated with [Testosterone co-treated with Estradiol]] results in increased expression of RT1-T24-1 mRNA (PMID 32741896)
- [the compound co-treated with [Testosterone co-treated with Estradiol]] results in increased expression of RT1-T24-3 mRNA (PMID 32741896)
- [the compound co-treated with [Testosterone co-treated with Estradiol]] results in increased expression of RTP3 mRNA (PMID 32741896)
- [the compound co-treated with [Testosterone co-treated with Estradiol]] results in increased expression of RUNX1 mRNA (PMID 32741896)
- [the compound co-treated with [Testosterone co-treated with Estradiol]] results in increased expression of RXFP1 mRNA (PMID 32741896)
- [the compound co-treated with [Testosterone co-treated with Estradiol]] results in increased expression of RXRG mRNA (PMID 32741896)
- [the compound co-treated with [Testosterone co-treated with Estradiol]] results in increased expression of S100A14 mRNA (PMID 32741896)
- [the compound co-treated with [Testosterone co-treated with Estradiol]] results in increased expression of S100A4 mRNA (PMID 32741896)
- [the compound co-treated with [Testosterone co-treated with Estradiol]] results in increased expression of S100A8 mRNA (PMID 32741896)
- [the compound co-treated with [Testosterone co-treated with Estradiol]] results in increased expression of S100A9 mRNA (PMID 32741896)
- [the compound co-treated with [Testosterone co-treated with Estradiol]] results in increased expression of SAMD9 mRNA (PMID 32741896)
- [the compound co-treated with [Testosterone co-treated with Estradiol]] results in increased expression of SAMSN1 mRNA (PMID 32741896)
- [the compound co-treated with [Testosterone co-treated with Estradiol]] results in increased expression of SAPCD2 mRNA (PMID 32741896)
- [the compound co-treated with [Testosterone co-treated with Estradiol]] results in increased expression of SCARA3 mRNA (PMID 32741896)
- [the compound co-treated with [Testosterone co-treated with Estradiol]] results in increased expression of SCART1 mRNA (PMID 32741896)
- [the compound co-treated with [Testosterone co-treated with Estradiol]] results in increased expression of SCGB1A1 mRNA (PMID 32741896)
- [the compound co-treated with [Testosterone co-treated with Estradiol]] results in increased expression of SCIMP mRNA (PMID 32741896)
- [the compound co-treated with [Testosterone co-treated with Estradiol]] results in increased expression of SCPEP1 mRNA (PMID 32741896)
- [the compound co-treated with [Testosterone co-treated with Estradiol]] results in increased expression of SCT mRNA (PMID 32741896)
- [the compound co-treated with [Testosterone co-treated with Estradiol]] results in increased expression of SCTR mRNA (PMID 32741896)
- [the compound co-treated with [Testosterone co-treated with Estradiol]] results in increased expression of SELE mRNA (PMID 32741896)
- [the compound co-treated with [Testosterone co-treated with Estradiol]] results in increased expression of SELENOP mRNA (PMID 32741896)
- [the compound co-treated with [Testosterone co-treated with Estradiol]] results in increased expression of SELL mRNA (PMID 32741896)
- [the compound co-treated with [Testosterone co-treated with Estradiol]] results in increased expression of SELPLG mRNA (PMID 32741896)
- [the compound co-treated with [Testosterone co-treated with Estradiol]] results in increased expression of SEMA4F mRNA (PMID 32741896)
- [the compound co-treated with [Testosterone co-treated with Estradiol]] results in increased expression of SEMA6B mRNA (PMID 32741896)
- [the compound co-treated with [Testosterone co-treated with Estradiol]] results in increased expression of SEPTIN1 mRNA (PMID 32741896)
- [the compound co-treated with [Testosterone co-treated with Estradiol]] results in increased expression of SEPTIN6 mRNA (PMID 32741896)
- [the compound co-treated with [Testosterone co-treated with Estradiol]] results in increased expression of SERPINA3N mRNA (PMID 32741896)
- [the compound co-treated with [Testosterone co-treated with Estradiol]] results in increased expression of SERPING1 mRNA (PMID 32741896)
- [the compound co-treated with [Testosterone co-treated with Estradiol]] results in increased expression of SFRP4 mRNA (PMID 32741896)
- [the compound co-treated with [Testosterone co-treated with Estradiol]] results in decreased expression of SFT2D2 mRNA (PMID 32741896)
- [the compound co-treated with [Testosterone co-treated with Estradiol]] results in increased expression of SGO1 mRNA (PMID 32741896)
- [the compound co-treated with [Testosterone co-treated with Estradiol]] results in increased expression of SGO2 mRNA (PMID 32741896)
- [the compound co-treated with [Testosterone co-treated with Estradiol]] results in increased expression of SH2D1A mRNA (PMID 32741896)
- [the compound co-treated with [Testosterone co-treated with Estradiol]] results in increased expression of SH2D3C mRNA (PMID 32741896)
- [the compound co-treated with [Testosterone co-treated with Estradiol]] results in decreased expression of SH3BP1 mRNA (PMID 32741896)
- [the compound co-treated with [Testosterone co-treated with Estradiol]] results in increased expression of SHANK3 mRNA (PMID 32741896)
- [the compound co-treated with [Testosterone co-treated with Estradiol]] results in increased expression of SHCBP1 mRNA (PMID 32741896)
- [the compound co-treated with [Testosterone co-treated with Estradiol]] results in decreased expression of SHROOM1 mRNA (PMID 32741896)
- [the compound co-treated with [Testosterone co-treated with Estradiol]] results in increased expression of SIGLEC1 mRNA (PMID 32741896)
- [the compound co-treated with [Testosterone co-treated with Estradiol]] results in increased expression of SIGLEC5 mRNA (PMID 32741896)
- [the compound co-treated with [Testosterone co-treated with Estradiol]] results in increased expression of SIRPD mRNA (PMID 32741896)
- [the compound co-treated with [Testosterone co-treated with Estradiol]] results in increased expression of SIT1 mRNA (PMID 32741896)
- [the compound co-treated with [Testosterone co-treated with Estradiol]] results in increased expression of SLA mRNA (PMID 32741896)
- [the compound co-treated with [Testosterone co-treated with Estradiol]] results in increased expression of SLA2 mRNA (PMID 32741896)
- [the compound co-treated with [Testosterone co-treated with Estradiol]] results in increased expression of SLAMF7 mRNA (PMID 32741896)
- [the compound co-treated with [Testosterone co-treated with Estradiol]] results in increased expression of SLAMF8 mRNA (PMID 32741896)
- [the compound co-treated with [Testosterone co-treated with Estradiol]] results in increased expression of SLAMF9 mRNA (PMID 32741896)
- [the compound co-treated with [Testosterone co-treated with Estradiol]] results in increased expression of SLC11A1 mRNA (PMID 32741896)
- [the compound co-treated with [Testosterone co-treated with Estradiol]] results in increased expression of SLC13A2 mRNA (PMID 32741896)
- [the compound co-treated with [Testosterone co-treated with Estradiol]] results in increased expression of SLC13A3 mRNA (PMID 32741896)
- [the compound co-treated with [Testosterone co-treated with Estradiol]] results in increased expression of SLC15A3 mRNA (PMID 32741896)
- [the compound co-treated with [Testosterone co-treated with Estradiol]] results in increased expression of SLC16A1 mRNA (PMID 32741896)
- [the compound co-treated with [Testosterone co-treated with Estradiol]] results in increased expression of SLC26A10 mRNA (PMID 32741896)
- [the compound co-treated with [Testosterone co-treated with Estradiol]] results in increased expression of SLC28A2 mRNA (PMID 32741896)
- [the compound co-treated with [Testosterone co-treated with Estradiol]] results in increased expression of SLC2A6 mRNA (PMID 32741896)
- [the compound co-treated with [Testosterone co-treated with Estradiol]] results in decreased expression of SLC38A11 mRNA (PMID 32741896)
- [the compound co-treated with [Testosterone co-treated with Estradiol]] results in increased expression of SLC38A5 mRNA (PMID 32741896)
- [the compound co-treated with [Testosterone co-treated with Estradiol]] results in decreased expression of SLC39A10 mRNA (PMID 32741896)
- [the compound co-treated with [Testosterone co-treated with Estradiol]] results in increased expression of SLC39A8 mRNA (PMID 32741896)
- [the compound co-treated with [Testosterone co-treated with Estradiol]] results in increased expression of SLC47A1 mRNA (PMID 32741896)
- [the compound co-treated with [Testosterone co-treated with Estradiol]] results in increased expression of SLC4A4 mRNA (PMID 32741896)
- [the compound co-treated with [Testosterone co-treated with Estradiol]] results in increased expression of SLC6A12 mRNA (PMID 32741896)
- [the compound co-treated with [Testosterone co-treated with Estradiol]] results in increased expression of SLC6A14 mRNA (PMID 32741896)
- Raloxifene Hydrochloride inhibits the reaction [the compound results in increased expression of SLC6A4 protein] (PMID 17398000)
- [the compound co-treated with [Testosterone co-treated with Estradiol]] results in increased expression of SLC6A6 mRNA (PMID 32741896)
- [the compound co-treated with [Testosterone co-treated with Estradiol]] results in increased expression of SLC7A7 mRNA (PMID 32741896)
- [the compound co-treated with [Testosterone co-treated with Estradiol]] results in increased expression of SLFN1 mRNA (PMID 32741896)
- [the compound co-treated with [Testosterone co-treated with Estradiol]] results in increased expression of SLFN13 mRNA (PMID 32741896)
- [the compound co-treated with [Testosterone co-treated with Estradiol]] results in increased expression of SLFN4 mRNA (PMID 32741896)
- [the compound co-treated with [Testosterone co-treated with Estradiol]] results in increased expression of SLIT1 mRNA (PMID 32741896)
- [the compound co-treated with [Testosterone co-treated with Estradiol]] results in increased expression of SLPI-PS1 mRNA (PMID 32741896)
- [the compound co-treated with [Testosterone co-treated with Estradiol]] results in increased expression of SMIM5 mRNA (PMID 32741896)
- [the compound co-treated with [Testosterone co-treated with Estradiol]] results in increased expression of SMPDL3A mRNA (PMID 32741896)
- [the compound co-treated with [Testosterone co-treated with Estradiol]] results in decreased expression of SNTG1 mRNA (PMID 32741896)
- [the compound co-treated with [Testosterone co-treated with Estradiol]] results in increased expression of SNX10 mRNA (PMID 32741896)
- [the compound co-treated with [Testosterone co-treated with Estradiol]] results in increased expression of SOCS3 mRNA (PMID 32741896)
- Quercetin inhibits the reaction [the compound results in decreased expression of SOD1 mRNA] (PMID 24316378)
- Quercetin inhibits the reaction [the compound results in decreased expression of SOD1 protein] (PMID 24316378)
- [the compound co-treated with [Testosterone co-treated with Estradiol]] results in increased expression of SOX18 mRNA (PMID 32741896)
- [the compound co-treated with [Testosterone co-treated with Estradiol]] results in increased expression of SPAG5 mRNA (PMID 32741896)
- [the compound co-treated with [Testosterone co-treated with Estradiol]] results in increased expression of SPHKAP mRNA (PMID 32741896)
- [the compound co-treated with [Testosterone co-treated with Estradiol]] results in increased expression of SPI1 mRNA (PMID 32741896)
- [the compound co-treated with [Testosterone co-treated with Estradiol]] results in increased expression of SPIB mRNA (PMID 32741896)
- [the compound co-treated with [Testosterone co-treated with Estradiol]] results in decreased expression of SPINK5 mRNA (PMID 32741896)
- [the compound co-treated with [Testosterone co-treated with Estradiol]] results in increased expression of SPON1 mRNA (PMID 32741896)
- [the compound co-treated with [Testosterone co-treated with Estradiol]] results in increased expression of SPP1 mRNA (PMID 32741896)
- [the compound co-treated with [Testosterone co-treated with Estradiol]] results in increased expression of SPRR1A mRNA (PMID 32741896)
- [the compound co-treated with [Testosterone co-treated with Estradiol]] results in increased expression of SPRR2D mRNA (PMID 32741896)
- [the compound co-treated with [Testosterone co-treated with Estradiol]] results in decreased expression of SPTB mRNA (PMID 32741896)
- [the compound co-treated with [Testosterone co-treated with Estradiol]] results in increased expression of SRGN mRNA (PMID 32741896)
- [the compound co-treated with [Testosterone co-treated with Estradiol]] results in increased expression of SRMS mRNA (PMID 32741896)
- [the compound co-treated with [Testosterone co-treated with Estradiol]] results in increased expression of SRPK3 mRNA (PMID 32741896)
- [the compound co-treated with [Testosterone co-treated with Estradiol]] results in increased expression of SRXN1 mRNA (PMID 32741896)
- [the compound co-treated with [Testosterone co-treated with Estradiol]] results in increased expression of ST18 mRNA (PMID 32741896)
- [the compound co-treated with [Testosterone co-treated with Estradiol]] results in increased expression of ST3GAL1 mRNA (PMID 32741896)
- [the compound co-treated with [Testosterone co-treated with Estradiol]] results in increased expression of ST8SIA4 mRNA (PMID 32741896)
- [the compound co-treated with [Testosterone co-treated with Estradiol]] results in increased expression of STAB1 mRNA (PMID 32741896)
- [the compound co-treated with [Testosterone co-treated with Estradiol]] results in increased expression of STAT1 mRNA (PMID 32741896)
- [the compound co-treated with [Testosterone co-treated with Estradiol]] results in increased expression of STEAP4 mRNA (PMID 32741896)
- [the compound co-treated with [Testosterone co-treated with Estradiol]] results in increased expression of STFA2 mRNA (PMID 32741896)
- [the compound co-treated with [Testosterone co-treated with Estradiol]] results in increased expression of STFA2L2 mRNA (PMID 32741896)
- [the compound co-treated with [Testosterone co-treated with Estradiol]] results in increased expression of STK10 mRNA (PMID 32741896)
- [the compound co-treated with [Testosterone co-treated with Estradiol]] results in decreased expression of STON1 mRNA (PMID 32741896)
- [the compound co-treated with [Testosterone co-treated with Estradiol]] results in increased expression of STRIP2 mRNA (PMID 32741896)
- [the compound co-treated with [Testosterone co-treated with Estradiol]] results in increased expression of STX11 mRNA (PMID 32741896)
- [the compound co-treated with [Testosterone co-treated with Estradiol]] results in increased expression of STYK1 mRNA (PMID 32741896)
- [the compound co-treated with [Testosterone co-treated with Estradiol]] results in increased expression of SULF2 mRNA (PMID 32741896)
- [the compound co-treated with [Testosterone co-treated with Estradiol]] results in decreased expression of SYT7 mRNA (PMID 32741896)

Compound: estradiol 3-benzoate (MeSH C074283)
